RNA Polymerase I promoter escape complex (RNA Polymerase I promoter escape complex [nucleoplasm])
Signalling relations curated in SPIKE. Organism: Homo sapiens.
Generated from Reactome RNA_Polymerase_I_promoter_escape_complex__nucleoplasm_1

- Complex with members: RNA Polymerase I Holoenzyme (Human), SL1, UBTF, TFIIH